Eapp (MGI:MGI:1913516)
Organism: Mus musculus
Type: Gene Ontology causal activity model

Annotated activities:
- Eapp acts causally upstream of or within negative regulation of transcription elongation by RNA polymerase II [PMID 15716352]
- Eapp acts causally upstream of or within positive regulation of transcription elongation by RNA polymerase II [PMID 15716352]
- Eapp has no recorded molecular function [GO_REF:0000015]
- Eapp acts causally upstream of or within positive regulation of cell population proliferation [PMID 15716352]
Other statements:
- Eapp (located in nucleus) [PMID 15716352]